Nicotine effect on dopaminergic neurons
Organism: Homo sapiens. WikiPathways WP1602.
Classified as: nicotine drug pathway; dopaminergic neuron

Nicotine is an alkaloid found in tobacco plants. It is a substance that acts as a stimulant in humans and is one of the main factors responsible for tobacco dependence. When nicotine enters the body, it is distributed quickly through the bloodstream, and it can cross the blood-brain barrier to enter the central nervous system (CNS). It binds to two main types of nicotinic acetylcholine receptors: the ganglion type and the CNS type.

In dopaminergic neurons in the CNS, nicotine binds to the CNS-type nicotinic acetylcholine receptors. The main type of CNS receptor is composed of alpha 4 beta 2 (CHRNA4, CHRNB2) subunits. It has been shown that alpha 6, alpha 5, and beta 3 can also be in the receptor complex to modulate binding sensitivity. By binding to the receptor, nicotine causes cell depolarization and release of dopamine from the cell through the SNARE complex. Dopamine then binds to dopamine receptors (DRD2, DRD3, DRD4) on dopaminergic terminals and activates Gi alpha (GNAI1), initiating a feedback loop to inhibit dopamine release. One of the key players mediating dopamine signaling is PPP1R1B (also called DARPP-32, dopamine and cyclic AMP-regulated phospho-protein). PPP1R1B is a bifunctional signal transduction molecule which, by distinct mechanisms, inhibits either a serine/threonine kinase (PPKACA or PKA) or a serine/threonine phosphatase (PPP1CA or protein phosphatase 1). When PPP1R1B is phosphorylated by PPKACA at threonine 34, it is an inhibitor of protein phosphatase 1 (PPP1CA), which inhibits dopamine secretion through the SNARE complex. When PPP1R1B is phosphorylated by CDK5 at threonine 75, it is converted to an inhibitor of PPKACA. Binding of dopamine to D2-like dopamine receptors leads to inhibition of adenylate cyclase (ADCY2) via G-protein GNAI1, and decreases PKA-stimulated phosphorylation of DARPP-32 at Thr34. This, in turn, relieves the inhibition of protein phosphatase 1 (PPP1CA), and inhibits further dopamine release.

Sources: Nicotine Pathway in Dopaminergic Neurons (PharmGKB), Nicotine (Wikipedia).

Protein phosphorylation sites were added based on information from PhosphoSitePlus (R), www.phosphosite.org.

Proteins on this pathway have targeted assays available via the CPTAC Assay Portal.

Steps of the pathway:
- Nicotine binds (CHRNA4, CHRNB2, CHRNA6, CHRNA3)
- Nicotine binds (CHRNA4, CHRNA5, CHRNB2)
- Nicotine binds (CHRNA4, CHRNB2)
- Ca²⁺ -- Ca²⁺ (catalysed by (CHRNA4, CHRNB2, CHRNA6, CHRNA3), (CHRNA4, CHRNA5, CHRNB2))
- Ca²⁺ leads to Depolarization (dashed line)
- Depolarization leads to SNARE Complex
- K⁺ -- K⁺ (catalysed by (CHRNA4, CHRNB2))
- Na⁺ -- Na⁺ (catalysed by (CHRNA4, CHRNB2))
- Na⁺ leads to Depolarization (dashed line)
- K⁺ leads to Depolarization (dashed line)
- K⁺ -- K⁺ (catalysed by (KCNK9 {P at Ser373}, KCNK3))
- PPP1R1B leads to PPP1R1B {P at Thr34} (catalysed by PRKACA)
- PPP1R1B leads to PPP1R1B {P at Thr75} (catalysed by CDK5)
- PPP1R1B {P at Thr34} inhibits PPP1CA
- PPP1CA inhibits SNARE Complex
- PPP1R1B {P at Thr75} inhibits PRKACA
- PRKACA leads to (KCNK9 {P at Ser373}, KCNK3)
- ATP leads to cAMP (catalysed by ADCY2)
- cAMP leads to PRKACA
- Tyrosine leads to DOPA (catalysed by TH)
- DOPA leads to Dopamine (catalysed by DDC)
- Dopamine -- Dopamine (catalysed by SLC18A2; PMID 12827358)
- Dopamine -- Dopamine (catalysed by SNARE Complex)
- Dopamine binds (DRD2, DRD4, DRD3)
- (DRD2, DRD4, DRD3) leads to (GNG2, GNB1)
- (DRD2, DRD4, DRD3) leads to GNAI1
- (DRD2, DRD4, DRD3) leads to (DRD2, DRD4, DRD3, Dopamine)
- (GNG2, GNB1) leads to (GNAI1, GNB1, GNG2)
- GNAI1 inhibits ADCY2
- GNAI1 leads to GNAI1

Gene products (21): CHRNA4, GNAI1, TH, PRKACA, DRD2, CDK5, DRD4, PPP1R1B, DRD3, ADCY2, DDC, CHRNA5, CHRNB2, GNB1, KCNK9, SLC18A2, CHRNA6, PPP1CA, GNG2, KCNK3, CHRNA3

Small molecules: Na⁺ (HMDB0000588), Dopamine (HMDB0000073), Tyrosine (HMDB0000158), ATP (HMDB0000538), Ca²⁺ (HMDB0000464), K⁺ (HMDB0000586), DOPA (HMDB0000181), Nicotine (HMDB0001934), cAMP (HMDB0000058)

Diagram labels: Synaptic vesicle; Dopaminergic neuron
Literature for components:
- Na⁺: PMID 7888
References:
- Kaltenbach M (1975) [Conservative therapy of coronary heart disease]. Verh Dtsch Ges Kreislaufforsch. PMID 7888
- Cartier EA et al. (2010) A biochemical and functional protein complex involving dopamine synthesis and transport into synaptic vesicles. J Biol Chem. PMID 19903816
- Eiden LE et al. (2004) The vesicular amine transporter family (SLC18): amine/proton antiporters required for vesicular accumulation and regulated exocytotic secretion of monoamines and acetylcholine. Pflugers Arch. PMID 12827358
- Klein TE et al. (2001) Integrating genotype and phenotype information: an overview of the PharmGKB project. Pharmacogenetics Research Network and Knowledge Base. Pharmacogenomics J. PMID 11908751
- Stefan M et al. (1999) mine wikipathways.org. PMID 700